Miscellaneous

ModelSEED model template for human. Each reaction is followed by the functional roles that bring it into a model.

L-Glutamate [outside] + H+ [outside] <=> L-Glutamate [inside] + H+ [inside] (rxn05297; conditional)
  requires: Proton/glutamate symport protein OR Glutamate-aspartate carrier protein